ubiquinol-8 biosynthesis (prokaryotic) (PWY-6708)

Organism: Pseudomonas aeruginosa PAO1
Source: PAMDB

Proteins
4-hydroxybenzoate octaprenyltransferase (ubiA, PA5358); 3-demethylubiquinone-9 3-methyltransferase (ubiG, PA3171)

Metabolites
Hydrogen ion; Water; NADPH; Oxygen; NADP+; diphosphate; Carbon dioxide; 4-hydroxybenzoate; S-Adenosylmethionine; S-Adenosylhomocysteine; all-trans-octaprenyl diphosphate; 2-Octaprenylphenol; 3-(all-trans-octaprenyl)benzene-1,2-diol; 2-methoxy-6-(all-trans-octaprenyl)phenol; 3-demethylubiquinol-8; ubiquinol-8; 3-octaprenyl-4-hydroxybenzoate; 6-methoxy-3-methyl-2-all-trans-octaprenyl-1,4-benzoquinol; 2-Octaprenyl-6-methoxy-1,4-benzoquinol